EC 1.1.99.18: cellobiose dehydrogenase (acceptor) (BRENDA) (part 4 of 11)
Reaction: cellobiose + acceptor = cellobiono-1,5-lactone + reduced acceptor

Protein in Thermothelomyces myriococcoides: Ascomycete [Zamocky 2006]; studied in [Zamocky 2008, Maischberger 2008, Tasca 2008a, Tasca 2008b, Trashin 2009, Malel 2010, Schulz 2012, Flitsch 2013, Oehlknecht 2017, Kracher 2015, Breslmayr 2020]; CBS 208.89 [Pricelius 2009]; CDH (A9XK88) [Sygmund 2013, Kadek 2017, Kadek 2015, Tan 2015, Geiss 2021, Scheiblbrandner 2020]
Natural substrates and products in Thermothelomyces myriococcoides: cellobiose + acceptor -> cellobiono-1,5-lactone + reduced acceptor [Zamocky 2006, Malel 2010, Kadek 2015, Tan 2015]; cellobiose + 1,4-benzoquinone -> cellobiono-1,5-lactone + reduced 1,4-benzoquinone [Sygmund 2013]; cellobiose + 2,6-dichlorophenol indophenol -> cellobiono-1,5-lactone + reduced 2,6-dichlorophenol indophenol [Sygmund 2013]; cellobiose + O2 -> cellobiono-1,5-lactone + H2O2 [Sygmund 2013]
Substrates and products in Thermothelomyces myriococcoides: cellobiose + 2,6-dichloroindophenol -> cellobiono-1,5-lactone + reduced 2,6-dichloroindophenol [Zamocky 2008]; D-glucose + 2,6-dichloroindophenol -> ? [Zamocky 2008]; lactose + 2,6-dichloroindophenol -> ? [Zamocky 2008, Pricelius 2009]; lactose + cytochrome c -> ? [Zamocky 2008, Pricelius 2009]; maltose + 2,6-dichloroindophenol -> ? [Zamocky 2008]; carboxymethylcellulose + O2 -> ? + H2O2 [Pricelius 2009]; cellobiose + O2 -> cellobiono-1,5-lactone + H2O2 [Pricelius 2009]; cellopentaose + O2 -> ? + H2O2 [Pricelius 2009]; cellotetraose + O2 -> ? + H2O2 [Pricelius 2009]; cellotriose + O2 -> ? + H2O2 [Pricelius 2009]; cellulose + O2 -> ? + H2O2 [Pricelius 2009]; cotton + O2 -> ? + H2O2 [Pricelius 2009]; crystalline cellulose + O2 -> ? + H2O2 [Pricelius 2009]; galactose + O2 -> ? + H2O2 [Pricelius 2009]; glucose + O2 -> ? + H2O2 [Pricelius 2009]; lactose + O2 -> ? + H2O2 [Pricelius 2009]; maltose + O2 -> ? + H2O2 [Pricelius 2009]; mannose + O2 -> ? + H2O2 [Pricelius 2009]; the enzyme does not produce H2O2 using D-fructose as substrate [Pricelius 2009]; lactose + 2,6-dichlorophenolindophenol -> lactobiono-1,5-lactone + ? [Maischberger 2008]; cellobiose + acceptor -> ? + reduced acceptor [Tasca 2008a]; D-glucose + acceptor -> ? + reduced acceptor [Tasca 2008a]; lactose + 1,4-benzoquinone -> 4-O-(beta-D-galactopyranosyl)-D-glucono-1,5-lactone + 1,4-benzoquinol [Tasca 2008a]; lactose + 2,6-dichloroindophenol -> 4-O-(beta-D-galactopyranosyl)-D-glucono-1,5-lactone + reduced 2,6-dichloroindophenol [Tasca 2008a]; lactose + acceptor -> ? + reduced acceptor (acceptor: O2, 2,6-dichloroindophenol or 1,4-benzoquinone) [Tasca 2008a]; lactose + O2 -> 4-O-(beta-D-galactopyranosyl)-D-glucono-1,5-lactone + H2O2 [Tasca 2008a]; lactose + acceptor -> ? + reduced acceptor [Tasca 2008b]; lactose + acceptor -> 4-O-(beta-D-galactopyranosyl)-D-glucono-1,5-lactone + reduced acceptor [Trashin 2009]; beta-D-lactose + benzoquinone -> lactobiono-1,5-lactone + benzoquinol [Malel 2010]; lactose + 2,6-dichlorophenol indophenol -> 4-O-(beta-D-galactopyranosyl)-D-glucono-1,5-lactone + reduced 2,6-dichlorophenol indophenol [Schulz 2012, Flitsch 2013]; lactose + cytochrome c -> 4-O-(beta-D-galactopyranosyl)-D-glucono-1,5-lactone + reduced cytochrome c [Schulz 2012]; cellobiose + 2,6-dichlorophenol indophenol -> cellobiono-1,5-lactone + reduced 2,6-dichlorophenol indophenol [Flitsch 2013]; cellotetraose + 2,6-dichlorophenol indophenol -> cellotetrono-1,5-lactone + reduced 2,6-dichlorophenol indophenol [Flitsch 2013]
Substrates and products in Thermothelomyces myriococcoides: D-glucose + 2,6-dichlorophenol indophenol -> D-glucono-1,5-lactone + reduced 2,6-dichlorophenol indophenol (weak substrate) [Flitsch 2013]; maltose + oxidized 2,6-dichlorophenolindophenol -> 4-O-(alpha-D-glucopyranosyl)-D-glucono-1,5-lactone + reduced 2,6-dichlorophenol indophenol [Flitsch 2013]; maltotetraose + 2,6-dichlorophenol indophenol -> ? + reduced 2,6-dichlorophenol indophenol [Flitsch 2013]; maltotriose + 2,6-dichlorophenol indophenol -> ? + reduced 2,6-dichlorophenol indophenol [Flitsch 2013]; cellobiose + 2,6-dichlorophenolindophenol -> cellobiono-1,5-lactone + reduced 2,6-dichlorophenolindophenol [Kadek 2017, Kracher 2015]; cellobiose + acceptor -> cellobiono-1,5-lactone + reduced acceptor [Oehlknecht 2017, Scheiblbrandner 2020]; deacetylated chitopentaose + acceptor -> ? [Oehlknecht 2017]; N-acetylated chitopentaose + acceptor -> ? [Oehlknecht 2017]; cellobiose + 1,4-benzoquinone -> cellobiono-1,5-lactone + reduced 1,4-benzoquinone [Kracher 2015]; cellobiose + ferricyanide -> cellobiono-1,5-lactone + ferrocyanide [Kracher 2015]; cellobiose + ferricytochrome c -> cellobiono-1,5-lactone + ferrocytochrome c [Kracher 2015]; cellobiose + ferrocenium -> cellobiono-1,5-lactone + reduced ferrocenium [Kracher 2015]; glucose + 2,6-dichloroindophenol -> ? + reduced 2,6-dichloroindophenol [Geiss 2021]; glucose + cytochrome c -> ? + reduced cytochrome c [Geiss 2021]
Cofactors in Thermothelomyces myriococcoides: FAD (one dinucleotide per CDH molecule) [Zamocky 2006]; heme (protoporphyrin IX, protoheme IX, heme b, one heme per CDH molecule) [Zamocky 2006]; FAD [Pricelius 2009, Tasca 2008b, Trashin 2009, Malel 2010, Sygmund 2013, Kracher 2015, Kadek 2015, Breslmayr 2020]; heme (cytochrome b-type heme) [Pricelius 2009]; heme [Tasca 2008b, Trashin 2009, Oehlknecht 2017]; heme (cytochrome-type heme b) [Malel 2010]; heme b [Kracher 2015, Kadek 2015, Tan 2015]; cytochrome [Tan 2015]; FAD (flavocytochrome. Electrochemical methods are used to study the redox potentials of the FAD and the heme b cofactors) [Scheiblbrandner 2020]; heme b (flavocytochrome. Electrochemical methods are used to study the redox potentials of the FAD and the heme b cofactors) [Scheiblbrandner 2020]
Metals and ions in Thermothelomyces myriococcoides: K+ (the addition of KCl (up to 100 mM) increases the catalytic currents up to 2fold) [Schulz 2012]; Ba2+ (activates) [Kracher 2015]; Cd2+ (activates) [Kracher 2015]; Mg2+ (activates) [Kracher 2015]; Sr2+ (activates) [Kracher 2015]
KM in Thermothelomyces myriococcoides: 0.075 mM for cellobiose (2,6-dichloroindophenol as electron acceptor, at 40°C) [Zamocky 2008]; 0.14 mM for lactose (2,6-diclorindophenol as electron acceptor, at 40°C) [Zamocky 2008]; 8.86 mM for maltose (2,6-diclorindophenol as electron acceptor, at 40°C) [Zamocky 2008]; 21.5 mM for cytochrome c (lactose as electron donor, at 40°C) [Zamocky 2008]; 140.4 mM for 2,6-dichloroindophenol (lactose as electron donor, at 40°C) [Zamocky 2008]; 157.1 mM for glucose (2,6-diclorindophenol as electron acceptor, at 40°C) [Zamocky 2008]; 0.15 mM for O2 [Pricelius 2009]; 0.055 mM for lactose [Tasca 2008a]; 240 mM for D-glucose [Tasca 2008a]; 0.06 mM for lactose [Tasca 2008b]; 0.0172 mM for lactose (CDH modified plain screen printed electrodes at 0 mV, pH and temperature not specified in the publication) [Trashin 2009]; 0.035 mM for cellobiose (in 100 mM sodium acetate buffer, pH 4.0, at 30°C) [Flitsch 2013]; 0.085 mM for cellotetraose (in 100 mM sodium acetate buffer, pH 4.0, at 30°C) [Flitsch 2013]; 0.09 mM for lactose (in 100 mM sodium acetate buffer, pH 4.0, at 30°C) [Flitsch 2013]; 0.71 mM for maltotetraose (in 100 mM sodium acetate buffer, pH 4.0, at 30°C) [Flitsch 2013]; 6.75 mM for maltose (in 100 mM sodium acetate buffer, pH 4.0, at 30°C) [Flitsch 2013]; 387 mM for D-glucose (in 100 mM sodium acetate buffer, pH 4.0, at 30°C) [Flitsch 2013]; 0.01147 mM for 2,6-dichlorophenol indophenol (recombinant wild type enzyme, in 100 mM McIlvaine buffer, pH 6.0, at 30°C) [Sygmund 2013]; 0.022 mM for 1,4-benzoquinone (recombinant wild type enzyme, in 100 mM McIlvaine buffer, pH 6.0, at 30°C) [Sygmund 2013]; 0.033 mM for 2,6-dichlorophenol indophenol (mutant enzyme N700S, in 100 mM McIlvaine buffer, pH 6.0, at 30°C) [Sygmund 2013]; 0.037 mM for O2 (recombinant wild type enzyme, in 100 mM McIlvaine buffer, pH 6.0, at 30°C) [Sygmund 2013]; 0.056 mM for 1,4-benzoquinone (mutant enzyme 700S, in 100 mM McIlvaine buffer, pH 6.0, at 30°C) [Sygmund 2013]; 0.073 mM for O2 (mutant enzyme N700S, in 100 mM McIlvaine buffer, pH 6.0, at 30°C) [Sygmund 2013]; 0.0005 mM for ferricytochrome c (in the presence of 30 mM NaCl, at pH 7.5 and 30°C) [Kracher 2015]; 0.0028 mM for ferricytochrome c (in the presence of 30 mM NaCl, at pH 5.5 and 30°C) [Kracher 2015]; 0.0043 mM for ferricytochrome c (in the presence of 30 mM SrCl2, at pH 5.5 and 30°C) [Kracher 2015]; 0.0055 mM for ferricytochrome c (in the presence of 30 mM BaCl2, at pH 5.5 and 30°C) [Kracher 2015]; 0.0056 mM for ferricytochrome c (in the presence of 30 mM CaCl2, at pH 5.5 and 30°C) [Kracher 2015]
KM in Thermothelomyces myriococcoides: 0.0056 mM for ferricytochrome c (in the presence of 30 mM MgCl2, at pH 5.5 and 30°C) [Kracher 2015]; 0.0058 mM for ferricytochrome c (in the presence of 30 mM SrCl2, at pH 7.5 and 30°C) [Kracher 2015]; 0.006 mM for ferricytochrome c (in the presence of 30 mM CaCl2, at pH 7.5 and 30°C) [Kracher 2015]; 0.0061 mM for ferricytochrome c (in the presence of 30 mM MgCl2, at pH 7.5 and 30°C) [Kracher 2015]; 0.0065 mM for ferricytochrome c (in the presence of 30 mM BaCl2, at pH 5.5 and 30°C) [Kracher 2015]; 2-3 mM for cytochrome c (pH 7.4, 37°C, mutant enzyme M309K/L324C) [Geiss 2021]; 9 mM for cytochrome c (pH 7.4, 37°C, mutant enzyme M309K/M409S) [Geiss 2021]; 11 mM for cytochrome c (pH 7.4, 37°C, mutant enzyme L324C/M409S) [Geiss 2021]; 41 mM for cytochrome c (pH 7.4, 37°C, mutant enzyme M409S) [Geiss 2021]; 44 mM for 2,6-dichloroindophenol (pH 7.4, 37°C, mutant enzyme M309K/M409S) [Geiss 2021]; 72 mM for cytochrome c (pH 7.4, 37°C, mutant enzyme M309K) [Geiss 2021]; 81 mM for cytochrome c (pH 7.4, 37°C, wild-type enzyme) [Geiss 2021]; 84 mM for 2,6-dichloroindophenol (pH 7.4, 37°C, mutant enzyme M409S) [Geiss 2021]; 118 mM for cytochrome c (pH 7.4, 37°C, mutant enzyme L324C) [Geiss 2021]; 130 mM for cytochrome c (pH 7.4, 37°C, mutant enzyme M309V) [Geiss 2021]; 138 mM for 2,6-dichloroindophenol (pH 7.4, 37°C, wild-type enzyme) [Geiss 2021]; 196 mM for 2,6-dichloroindophenol (pH 7.4, 37°C, mutant enzyme M309V) [Geiss 2021]; 200 mM for 2,6-dichloroindophenol (pH 7.4, 37°C, mutant enzyme M309K) [Geiss 2021]; 205 mM for 2,6-dichloroindophenol (pH 7.4, 37°C, mutant enzyme L324C) [Geiss 2021]; 219 mM for 2,6-dichloroindophenol (pH 7.4, 37°C, mutant enzyme L324C/M409S) [Geiss 2021]; 350 mM for 2,6-dichloroindophenol (pH 7.4, 37°C, mutant enzyme M309K/L324C) [Geiss 2021]
kcat in Thermothelomyces myriococcoides: 0.16 s-1 for O2 [Pricelius 2009]; 0.09 s-1 for O2 [Tasca 2008a]; 16.8 s-1 for 2,6-dichloroindophenol [Tasca 2008a]; 19.6 s-1 for 1,4-benzoquinone [Tasca 2008a]; 17.2 s-1 for lactose [Tasca 2008b]; 0.315 s-1 for maltose (in 100 mM sodium acetate buffer, pH 4.0, at 30°C) [Flitsch 2013]; 0.48 s-1 for maltotetraose (in 100 mM sodium acetate buffer, pH 4.0, at 30°C) [Flitsch 2013]; 2.7 s-1 for cellotetraose (in 100 mM sodium acetate buffer, pH 4.0, at 30°C) [Flitsch 2013]; 4.11 s-1 for cellobiose (in 100 mM sodium acetate buffer, pH 4.0, at 30°C) [Flitsch 2013]; 4.68 s-1 for lactose (in 100 mM sodium acetate buffer, pH 4.0, at 30°C) [Flitsch 2013]; 4.8 s-1 for D-glucose (in 100 mM sodium acetate buffer, pH 4.0, at 30°C) [Flitsch 2013]; 0.042 s-1 for O2 (recombinant wild type enzyme, in 100 mM McIlvaine buffer, pH 6.0, at 30°C) [Sygmund 2013]; 0.19 s-1 for O2 (mutant enzyme N700S, in 100 mM McIlvaine buffer, pH 6.0, at 30°C) [Sygmund 2013]; 4.1 s-1 for 2,6-dichlorophenol indophenol (recombinant wild type enzyme, in 100 mM McIlvaine buffer, pH 6.0, at 30°C) [Sygmund 2013]; 12.4 s-1 for 2,6-dichlorophenol indophenol (mutant enzyme N700S, in 100 mM McIlvaine buffer, pH 6.0, at 30°C) [Sygmund 2013]; 13.4 s-1 for 1,4-benzoquinone (mutant enzyme 700S, in 100 mM McIlvaine buffer, pH 6.0, at 30°C) [Sygmund 2013]; 43 s-1 for 1,4-benzoquinone (recombinant wild type enzyme, in 100 mM McIlvaine buffer, pH 6.0, at 30°C) [Sygmund 2013]; 0.01 s-1 for ferricytochrome c (in the presence of 30 mM NaCl, at pH 7.5 and 30°C) [Kracher 2015]; 0.4 s-1 for ferricytochrome c (in the presence of 30 mM NaCl, at pH 5.5 and 30°C) [Kracher 2015]; 1.4 s-1 for ferricytochrome c (in the presence of 30 mM CaCl2, at pH 5.5 and 30°C) [Kracher 2015]; 1.4 s-1 for ferricytochrome c (in the presence of 30 mM SrCl2, at pH 5.5 and 30°C) [Kracher 2015]; 1.5 s-1 for ferricytochrome c (in the presence of 30 mM BaCl2, at pH 5.5 and 30°C) [Kracher 2015]; 1.6 s-1 for ferricytochrome c (in the presence of 30 mM CaCl2, at pH 7.5 and 30°C) [Kracher 2015]; 1.6 s-1 for ferricytochrome c (in the presence of 30 mM MgCl2, at pH 5.5 and 30°C) [Kracher 2015]; 2 s-1 for ferricytochrome c (in the presence of 30 mM BaCl2, at pH 5.5 and 30°C) [Kracher 2015]; 2 s-1 for ferricytochrome c (in the presence of 30 mM SrCl2, at pH 7.5 and 30°C) [Kracher 2015]; 2.1 s-1 for ferricytochrome c (in the presence of 30 mM MgCl2, at pH 7.5 and 30°C) [Kracher 2015]; 0.5 s-1 for cytochrome c (pH 7.4, 37°C, mutant enzyme M309K/M409S) [Geiss 2021]
kcat in Thermothelomyces myriococcoides: 1.2 s-1 for cytochrome c (pH 7.4, 37°C, mutant enzyme L324C/M409S) [Geiss 2021]; 1.2 s-1 for cytochrome c (pH 7.4, 37°C, mutant enzyme M309K/L324C) [Geiss 2021]; 1.6 s-1 for 2,6-dichloroindophenol (pH 7.4, 37°C, mutant enzyme M309K/M409S) [Geiss 2021]; 3 s-1 for cytochrome c (pH 7.4, 37°C, mutant enzyme M409S) [Geiss 2021]; 3.1 s-1 for cytochrome c (pH 7.4, 37°C, mutant enzyme L324C) [Geiss 2021]; 3.1 s-1 for 2,6-dichloroindophenol (pH 7.4, 37°C, mutant enzyme M309K/L324C) [Geiss 2021]; 3.7 s-1 for 2,6-dichloroindophenol (pH 7.4, 37°C, mutant enzyme L324C/M409S) [Geiss 2021]; 4.2 s-1 for cytochrome c (pH 7.4, 37°C, mutant enzyme M309V) [Geiss 2021]; 6.2 s-1 for cytochrome c (pH 7.4, 37°C, mutant enzyme M309K) [Geiss 2021]; 6.3 s-1 for cytochrome c (pH 7.4, 37°C, wild-type enzyme) [Geiss 2021]; 7.1 s-1 for 2,6-dichloroindophenol (pH 7.4, 37°C, mutant enzyme M409S) [Geiss 2021]; 8.6 s-1 for 2,6-dichloroindophenol (pH 7.4, 37°C, mutant enzyme L324C) [Geiss 2021]; 13 s-1 for 2,6-dichloroindophenol (pH 7.4, 37°C, mutant enzyme M309K) [Geiss 2021]; 15.1 s-1 for 2,6-dichloroindophenol (pH 7.4, 37°C, mutant enzyme M309V) [Geiss 2021]; 17.4 s-1 for 2,6-dichloroindophenol (pH 7.4, 37°C, wild-type enzyme) [Geiss 2021]
kcat/KM in Thermothelomyces myriococcoides: 0.012 mM-1 s-1 for D-glucose (in 100 mM sodium acetate buffer, pH 4.0, at 30°C) [Flitsch 2013]; 0.047 mM-1 s-1 for maltose (in 100 mM sodium acetate buffer, pH 4.0, at 30°C) [Flitsch 2013]; 0.676 mM-1 s-1 for maltotetraose (in 100 mM sodium acetate buffer, pH 4.0, at 30°C) [Flitsch 2013]; 32.12 mM-1 s-1 for cellotetraose (in 100 mM sodium acetate buffer, pH 4.0, at 30°C) [Flitsch 2013]; 52 mM-1 s-1 for lactose (in 100 mM sodium acetate buffer, pH 4.0, at 30°C) [Flitsch 2013]; 117.1 mM-1 s-1 for cellobiose (in 100 mM sodium acetate buffer, pH 4.0, at 30°C) [Flitsch 2013]; 1.1 mM-1 s-1 for O2 (recombinant wild type enzyme, in 100 mM McIlvaine buffer, pH 6.0, at 30°C) [Sygmund 2013]; 2.6 mM-1 s-1 for O2 (mutant enzyme N700S, in 100 mM McIlvaine buffer, pH 6.0, at 30°C) [Sygmund 2013]; 185 mM-1 s-1 for 1,4-benzoquinone (recombinant wild type enzyme, in 100 mM McIlvaine buffer, pH 6.0, at 30°C) [Sygmund 2013]; 240 mM-1 s-1 for 1,4-benzoquinone (mutant enzyme 700S, in 100 mM McIlvaine buffer, pH 6.0, at 30°C) [Sygmund 2013]; 360 mM-1 s-1 for 2,6-dichlorophenol indophenol (recombinant wild type enzyme, in 100 mM McIlvaine buffer, pH 6.0, at 30°C) [Sygmund 2013]; 375 mM-1 s-1 for 2,6-dichlorophenol indophenol (mutant enzyme N700S, in 100 mM McIlvaine buffer, pH 6.0, at 30°C) [Sygmund 2013]; 20 mM-1 s-1 for ferricytochrome c (in the presence of 30 mM NaCl, at pH 7.5 and 30°C) [Kracher 2015]; 143 mM-1 s-1 for ferricytochrome c (in the presence of 30 mM NaCl, at pH 5.5 and 30°C) [Kracher 2015]; 250 mM-1 s-1 for ferricytochrome c (in the presence of 30 mM CaCl2, at pH 5.5 and 30°C) [Kracher 2015]; 267 mM-1 s-1 for ferricytochrome c (in the presence of 30 mM CaCl2, at pH 7.5 and 30°C) [Kracher 2015]; 273 mM-1 s-1 for ferricytochrome c (in the presence of 30 mM BaCl2, at pH 5.5 and 30°C) [Kracher 2015]; 286 mM-1 s-1 for ferricytochrome c (in the presence of 30 mM MgCl2, at pH 5.5 and 30°C) [Kracher 2015]; 308 mM-1 s-1 for ferricytochrome c (in the presence of 30 mM BaCl2, at pH 5.5 and 30°C) [Kracher 2015]; 326 mM-1 s-1 for ferricytochrome c (in the presence of 30 mM SrCl2, at pH 5.5 and 30°C) [Kracher 2015]; 344 mM-1 s-1 for ferricytochrome c (in the presence of 30 mM MgCl2, at pH 7.5 and 30°C) [Kracher 2015]; 345 mM-1 s-1 for ferricytochrome c (in the presence of 30 mM SrCl2, at pH 7.5 and 30°C) [Kracher 2015]
Specific activity in Thermothelomyces myriococcoides: 7.4 µmol/min/mg (HIC-column purified) [Zamocky 2008]; 10.7 µmol/min/mg [Maischberger 2008]; 5.73 µmol/min/mg [Tasca 2008a]; 10 µmol/min/mg [Tasca 2008b]; 0.2 µmol/min/mg (culture supernatant, in 100 mM sodium acetate buffer, pH 5.0, at 30°C) [Flitsch 2013]; 3.1 µmol/min/mg (after 15.5fold purification, in 100 mM sodium acetate buffer, pH 5.0, at 30°C) [Flitsch 2013]; 2.2 µmol/min/mg (culture supernatant, at pH 6.0 and 30°C) [Sygmund 2013]; 8 µmol/min/mg (after 3.6fold purification, at pH 6.0 and 30°C) [Sygmund 2013]
Function in Thermothelomyces myriococcoides: physiological function (the enzyme has oxidative antimicrobial activity by producing hydrogen peroxide) [Oehlknecht 2017]; physiological function (protein conformational change is essential for reductive activation of lytic polysaccharide monooxygenase by cellobiose dehydrogenase) [Breslmayr 2020]
Localisation in Thermothelomyces myriococcoides: extracellular [Pricelius 2009, Malel 2010, Schulz 2012]
Post-translational modification in Thermothelomyces myriococcoides: glycoprotein [Zamocky 2006, Kadek 2015, Tan 2015]; glycoprotein (8% glycosylation) [Tasca 2008b]
Variants in Thermothelomyces myriococcoides: N700S (the kcat for oxygen turnover is increased in this mutant (4.5fold), but also substrate turnover. A 3fold increase of the kcat for cellobiose with alternative electron acceptors indicates that mutation N700S influences the oxidative- and reductive FAD half-reaction) [Sygmund 2013]; L324C (the variant loses approximately half of their activities within 52 h at 37°C) [Geiss 2021]; L324C/M409S (lower catalytic activity as compared to wild-type enzyme. The variant loses approximately half of their activities within 52 h at 37°C) [Geiss 2021]; M309K (retains most of its initial activity among the single variants. Mutation improve the turnover stability of the enzyme) [Geiss 2021]; M309K/L324C (the Tm-value of the variant is 1.8°C lower than the wild-type value) [Geiss 2021]; M309K/M409S (variant with the highest residual activity after 4 h at 41 °C under turnover conditions. Lower catalytic activity as compared to wild-type enzyme) [Geiss 2021]; M309V (the mutant enzyme shows significant stability improvements compared to the wild-type enzyme. Higher cytochrome c/2,6-dichloroindophenol activity ratio than the wild-type enzyme) [Geiss 2021]; M409S (mutation improve the turnover stability of the enzyme. Most stable variant with an electrode half-life of 13.5 h) [Geiss 2021]
Subunits in Thermothelomyces myriococcoides: monomer [Zamocky 2006]; x * 86600, calculated from amino acid sequence [Kadek 2015]
Molecular weight in Thermothelomyces myriococcoides: 100000 Da (SDS-PAGE) [Zamocky 2008]; 94000 Da [Tasca 2008b]; 86600 Da (x * 86600, calculated from amino acid sequence) [Kadek 2015]
pH optimum in Thermothelomyces myriococcoides: 4.5 (lactose as electron donor, 2,6-diclorindophenol as electron acceptor) [Zamocky 2008]; 5 (lactose as electron donor, cytochrome c as electron acceptor) [Zamocky 2008]; 6 (electron acceptor: 2,6-dichloroindophenol) [Tasca 2008b]; 5 (with ferricytochrome c as cosubtrate) [Kracher 2015]; 5.5 (with 2,6-dichlorophenolindophenol as cosubtrate) [Kracher 2015]
pH range in Thermothelomyces myriococcoides: 4-7 (lactose as electron donor, 2,6-diclorindophenol as electron acceptor) [Zamocky 2008]; 3-10 [Tasca 2008a]; 5.5-6 (the mediated electron transfer currents increase with pH and are 2.3 times lower at pH 5.5 and 6.0 for CDH adsorbed on electrosynthesised polyaniline modified electrode compared to CDH on plain screen printed electrodes) [Trashin 2009]
Temperature optimum in Thermothelomyces myriococcoides: 60 °C (lactose as electron donor, 2,6-diclorindophenol as electron acceptor) [Zamocky 2008]
pI in Thermothelomyces myriococcoides: 3.8 (isoelectric focusing) [Kracher 2015]
Thermal stability in Thermothelomyces myriococcoides: 45-55 °C (stable for 50 h) [Zamocky 2008]; 37 °C (residual activity after 52 h when stored in 11 mM PBS pH 7.4 buffer: wild-type enzyme (106%), mutant enzyme M309V: (103%), mutant enzyme M309K: (94%), mutant enzyme M409S: (102%), mutant enzyme M309K/M409S: (116%), mutant enzyme L324C: (57%), mutant enzyme L324C/M409S: (58%), mutant enzyme M309K/L324C: (8%)) [Geiss 2021]; 47.6 °C (Tm-value, mutant enzyme M309K/M409S) [Geiss 2021]; 49.8 °C (Tm-value, mutant enzyme M409S) [Geiss 2021]; 51.9 °C (Tm-value, mutant enzyme L324C/M409S) [Geiss 2021]; 53.9 °C (Tm-value, mutant enzyme M309K) [Geiss 2021]; 55 °C (Tm-value, mutant enzyme M309K/L324C) [Geiss 2021]; 56.3 °C (Tm-value, mutant enzyme L324C) [Geiss 2021]; 56.4 °C (Tm-value, mutant enzyme M309V) [Geiss 2021]
Stability in Thermothelomyces myriococcoides: the CDH electrodes based on the electrosynthesised polyaniline modified surface is 5 times more stable compared to CDH adsorbed on the plain screen printed electrodes [Trashin 2009]
Cloning in Thermothelomyces myriococcoides: expression in Pichia pastoris [Zamocky 2008]; expressed in Pichia pastoris X-33 cells [Flitsch 2013]; expressed in Saccharomyces cerevisiae strain BJ5465 [Sygmund 2013]; recombinantly produced in Pichia pastoris X-33 cells [Breslmayr 2020]
Purification in Thermothelomyces myriococcoides: by hi-trap column and phenyl HIC column chromatography, deglycosylation [Zamocky 2008]; ammonium sulfate precipitation and phenyl Sepharose column chromatography [Flitsch 2013]; phenyl Sepharose column chromatography and Q-Source column chromatography [Sygmund 2013]; PHE-Sepharose column chromatography and Source 15Q column chromatography [Tan 2015]
Application in Thermothelomyces myriococcoides: degradation (CDH is able to produce a sufficient amount of H2O2 to decolorize anthocyanins within 2 h) [Pricelius 2009]; biotechnology (cellobiose dehydrogenase is a promising enzyme for the development of biosensors and biofuel cells) [Trashin 2009]; biofuel production (attractive oxidoreductase for bioelectrochemical applications. Its two-domain structure allows the flavoheme enzyme to establish direct electron transfer to biosensor and biofuel cell electrodes. The application of CDH in these devices is impeded by its limited stability under turnover conditions. Screening results in one CDH variant that exhibits improved turnover stability on a biosensor electrode, which is suitable for the application in implantable continuous glucose monitoring biosensors or biofuel cells) [Geiss 2021]
Names used in Thermothelomyces myriococcoides: Cdh [Zamocky 2006, Pricelius 2009, Trashin 2009, Malel 2010, Schulz 2012, Flitsch 2013, Sygmund 2013, Kadek 2017, Oehlknecht 2017, Kracher 2015, Kadek 2015, Tan 2015, Breslmayr 2020, Geiss 2021, Scheiblbrandner 2020]; cellobiose dehydrogenase [Zamocky 2006, Pricelius 2009, Maischberger 2008, Tasca 2008a, Tasca 2008b, Trashin 2009, Malel 2010]; cellobiose oxidase [Zamocky 2006, Pricelius 2009, Sygmund 2013]; cellobiose:(acceptor) 1-oxidoreductase [Zamocky 2006, Pricelius 2009, Maischberger 2008, Kadek 2017]; cellobiose:quinone oxidoreductase [Zamocky 2006]; cellobiose dehydrogenase (CDH) [Zamocky 2008]; MtCDH [Zamocky 2008]; cellobiose dehydrogenase (formerly called cellobiose oxidase) [Pricelius 2009]; cellobiose oxidoreductase [Kadek 2017, Tan 2015]

Protein in Athelia rolfsii: studied in [Sadana 1985, Sadana 1988, Henriksson 2000, Baminger 2001, Rabinovich 2007, Maischberger 2008, Tasca 2008b, Fischer 2014, Mulla 2013, Scheiblbrandner 2020]; Athelia, CBS 191.62, very efficient producer of the enzyme [Ludwig 2003]; CDH (Q7Z975) (Basidiomycete) [Zamocky 2006]
Natural substrates and products in Athelia rolfsii: cellobiose + acceptor -> cellobiono-1,5-lactone + reduced acceptor [Zamocky 2006, Mulla 2013]; D-glucose + acceptor -> D-glucono-1,5-lactone + reduced acceptor [Zamocky 2006]; lactose + acceptor -> 4-O-(beta-D-galactopyranosyl)-D-glucono-1,5-lactone + reduced acceptor [Zamocky 2006]; maltose + acceptor -> 4-O-(alpha-D-glucopyranosyl)-D-glucono-1,5-lactone + reduced acceptor [Zamocky 2006]
Substrates and products in Athelia rolfsii: cellobiose + acceptor -> cellobiono-1,5-lactone + reduced acceptor (artificial electron acceptors: 2,6-dichlorophenolindophenol, 1,4-benzoquinone, 2,6-dimethyl-1,4-benzoquinone, 2,6-dimethoxy-1,4-benzoquinone, 3,5-di-tert-butyl-1,2-benzoquinone, methylene blue and green, meldola blue, 2,2'-azino-di-(3-ethyl-benzthiazolin-6-sulfonic acid), cytochrome c, K3Fe(CN)6) [Sadana 1985, Sadana 1988, Baminger 2001]; cellobiose + cytochrome c <=> cellobiono-1,5-lactone + reduced cytochrome c [Sadana 1985]; cellohexaose + acceptor -> cellohexaono-1,5-lactone + reduced acceptor [Sadana 1985]; cellopentaose + acceptor -> cellopentaono-1,5-lactone + reduced acceptor [Sadana 1985, Baminger 2001]; cellotetraose + acceptor -> cellotetrono-1,5-lactone + reduced acceptor [Sadana 1985, Baminger 2001]; cellotriose + acceptor -> cellotriono-1,5-lactone + reduced acceptor [Sadana 1985, Baminger 2001]; lactose + acceptor -> 4-O-(beta-D-galactopyranosyl)-D-glucono-1,5-lactone + reduced acceptor [Sadana 1985, Baminger 2001]; cellobiose + acceptor -> cellobiono-1,5-lactone + reduced acceptor [Henriksson 2000, Scheiblbrandner 2020]; alpha-lactose + acceptor -> 4-O-(alpha-D-galactopyranosyl)-D-glucono-1,5-lactone + reduced acceptor [Baminger 2001]; beta-lactose + acceptor -> 4-O-(beta-D-glucopyranosyl)-D-glucono-1,5-lactone + reduced acceptor [Baminger 2001]; thiocellobiose + acceptor -> thiocellobiono-1,5-lactone + reduced acceptor [Baminger 2001]; xylobiose + 2,6-dichlorophenolindophenol <=> 4-O-beta-D-xylopyranosyl-D-xylono-1,5-lactone + reduced 2,6-dichlorophenolindophenol [Baminger 2001]; lactose + 2,6-dichlorophenol-indophenol -> 4-O-(beta-D-galactopyranosyl)-D-glucono-1,5-lactone + reduced 2,6-dichlorophenol-indophenol [Ludwig 2003]; lactose + 2,6-dichlorophenol-indophenol -> lactobiono-1,5-lactone + ? [Maischberger 2008]; lactose + acceptor -> ? + reduced acceptor [Tasca 2008b]; lactose + 2,6-dichlorophenolindophenol + H2O -> lactobionic acid + reduced 2,6-dichlorophenolindophenol [Fischer 2014]; 6'-azido-6'-deoxy-beta-D-glucopyranosyl-(1->4)-D-glucopyranose + 2,6-dichlorophenolindophenol -> ? [Mulla 2013]; beta-D-glucopyranosyl-(1->4)-2-azido-2-deoxy-D-glucopyranose + 2,6-dichlorophenolindophenol -> ? [Mulla 2013]; beta-D-glucopyranosyl-(1->4)-6-azido-6-deoxy-D-glucopyranose + 2,6-dichlorophenolindophenol -> ? [Mulla 2013]
Cofactors in Athelia rolfsii: FAD (1 heme per enzyme molecule, 1 FAD nucleotide per molecule) [Baminger 2001]; heme b (1 heme per enzyme molecule, 1 FAD nucleotide per molecule) [Baminger 2001]; limited proteolytic cleavage of the enzyme leads to an inactive heme peptide and an active FAD domain which has been termed cellobiose: quinone 1-oxidoreductase EC 1.5.1.1 [Baminger 2001]; flavin (the enzyme contains a protease-sensitive linker region, can be cleaved by endogenous proteases into a catalytically active flavin fragment and an inactive haem domain. Cleavage can be prevented by using increased concentrations of peptone or certain amino acids such as Val or Leu) [Ludwig 2003]; heme (the enzyme contains a protease-sensitive linker region, can be cleaved by endogenous proteases into a catalytically active flavin fragment and an inactive haem domain) [Ludwig 2003]; FAD (one dinucleotide per CDH molecule, also 6-hydroxy-FAD) [Zamocky 2006]; heme (protoporphyrin IX, protoheme IX, heme b, one heme per CDH molecule) [Zamocky 2006]; FAD [Tasca 2008b, Mulla 2013]; heme [Tasca 2008b]; heme b [Mulla 2013]; FAD (flavocytochrome. Electrochemical methods are used to study the redox potentials of the FAD and the heme b cofactors) [Scheiblbrandner 2020]; heme b (flavocytochrome. Electrochemical methods are used to study the redox potentials of the FAD and the heme b cofactors) [Scheiblbrandner 2020]
Inhibitors (-) in Athelia rolfsii: lactobiono-1,5-lactone (weak product inhibition) [Baminger 2001]
Ki in Athelia rolfsii: 31 mM for lactobiono-1,5-lactone [Baminger 2001]
KM in Athelia rolfsii: 0.0416 mM for cellobiose [Sadana 1985]; 0.0625 mM for cellotriose [Sadana 1985]; 0.0666 mM for cellotetraose [Sadana 1985]; 0.083 mM for cellopentaose [Sadana 1985]; 0.1 mM for cellohexaose [Sadana 1985]; 0.22 mM for 2,6-dichlorophenolindophenol [Sadana 1985]; 0.384 mM for cytochrome c [Sadana 1985]; 0.0003 mM for cellobiose (electron acceptor cytochrome c from horse heart) [Baminger 2001]; 0.0004 mM for cellobiose (electron acceptor 2,2'-azino-di-(3-ethyl-benzthiazolin-6-sulfonic acid) cation radical) [Baminger 2001]; 0.002 mM for cellobiose (electron acceptor K3Fe(CN)6) [Baminger 2001]; 0.0044 mM for cellobiose (electron acceptors methylen green and blue) [Baminger 2001]; 0.015 mM for cellobiose (electron acceptor 2,6-dichloroindophenol) [Baminger 2001]; 0.025 mM for cellobiose (electron acceptor 1,4-benzoquinone) [Baminger 2001]; 0.031 mM for cellobiose (electron acceptor meldola blue) [Baminger 2001]; 0.053 mM for cellobiose (electron acceptor 3,5-di-tert-butyl-1,2-benzoquinone) [Baminger 2001]; 0.12 mM for cellobiose [Baminger 2001, Zamocky 2006]; 0.49 mM for cellotriose [Baminger 2001]; 0.54 mM for cellopentaose [Baminger 2001]; 0.55 mM for cellobiose (electron acceptor 2,6-dimethyl-1,4-benzoquinone) [Baminger 2001]; 0.6 mM for cellotetraose [Baminger 2001]; 2 mM for beta-lactose (70-75%) [Baminger 2001]; 2.3 mM for thiocellobiose [Baminger 2001]; 2.4 mM for lactose [Baminger 2001, Zamocky 2006, Maischberger 2008, Tasca 2008b]; 5.4 mM for xylobiose [Baminger 2001]; 54 mM for alpha-lactose [Baminger 2001]; 240 mM for maltose [Zamocky 2006]; 1250 mM for D-glucose [Zamocky 2006]; 0.131 mM for cellobiose (at pH 4.5 and 30°C) [Mulla 2013]; 0.72 mM for 6'-azido-6'-deoxy-beta-D-glucopyranosyl-(1->4)-D-glucopyranose (at pH 4.5 and 30°C) [Mulla 2013]; 1.7 mM for beta-D-glucopyranosyl-(1->4)-2-azido-2-deoxy-D-glucopyranose (at pH 4.5 and 30°C) [Mulla 2013]; 1.77 mM for beta-D-glucopyranosyl-(1->4)-6-azido-6-deoxy-D-glucopyranose (at pH 4.5 and 30°C) [Mulla 2013]

References:
[Sadana 1985] Sadana, J.C.; Patil, R.V. The purification and properties of cellobiose dehydrogenase from Sclerotium rolfsii and its role in cellulolysis (1985), J. Gen. Microbiol., 131, 1917-1923.
[Sadana 1988] Sadana, J.C.; Patil, R.V. Cellobiose dehydrogenase from Sclerotium rolfsii (1988), Methods Enzymol., 160, 448-454.
[Henriksson 2000] Henriksson, G.; Johansson, G.; Pettersson, G. A critical review of cellobiose dehydrogenase (2000), J. Biotechnol., 10, 93-113.
[Baminger 2001] Baminger, U.; Subramaniam, S.S.; Renganathan, V.; Halterich, d. Purification and characterization of cellobiose dehydrogenase from the plant pathogen Sclerotium (Athelia) rolfsii (2001), Appl. Environ. Microbiol., 67, 1766-1774.
[Ludwig 2003] Ludwig, R.; Haltrich, D. Optimisation of cellobiose dehydrogenase production by the fungus Sclerotium (Athelia) rolfsii (2003), Appl. Microbiol. Biotechnol., 61, 32-39.
[Zamocky 2006] Zamocky, M.; Ludwig, R.; Peterbauer, C.; Hallberg, B.M.; Divne, C.; Nicholls, P.; Haltrich, D. Cellobiose dehydrogenase--a flavocytochrome from wood-degrading, phytopathogenic and saprotropic fungi (2006), Curr. Protein Pept. Sci., 7, 255-280.
[Rabinovich 2007] Rabinovich, M.L.; Vasilchenko, L.G.; Karapetyan, K.N.; Shumakovich, G.P.; Yershevich, O.P.; Ludwig, R.; Haltrich, D.; Hadar, Y.; Kozlov, Y.P.; Yaropolov, A.I. Application of cellulose-based self-assembled tri-enzyme system in a pseudo-reagent-less biosensor for biogenic catecholamine detection (2007), Biotechnol. J., 2, 546-558.
[Zamocky 2008] Zamocky, M.; Schuemann, C.; Sygmund, C.; OCallaghan, J.; Dobson, A.D.; Ludwig, R.; Haltrich, D.; Peterbauer, C.K. Cloning, sequence analysis and heterologous expression in Pichia pastoris of a gene encoding a thermostable cellobiose dehydrogenase from Myriococcum thermophilum (2008), Protein Expr. Purif., 59, 258-265.
[Pricelius 2009] Pricelius, S.; Ludwig, R.; Lant, N.; Haltrich, D.; Guebitz, G. Substrate specificity of Myriococcum thermophilum cellobiose dehydrogenase on mono-, oligo-, and polysaccharides related to in situ production of H2O2 (2009), Appl. Microbiol. Biotechnol., 85, 75-83.
[Maischberger 2008] Maischberger, T.; Nguyen, T.H.; Sukyai, P.; Kittl, R.; Riva, S.; Ludwig, R.; Haltrich, D. Production of lactose-free galacto-oligosaccharide mixtures: comparison of two cellobiose dehydrogenases for the selective oxidation of lactose to lactobionic acid (2008), Carbohydr. Res., 343, 2140-2147.
[Tasca 2008a] Tasca, F.; Gorton, L.; Harreither, W.; Haltrich, D.; Ludwig, R.; Nöll, G. Highly efficient and versatile anodes for biofuel cells based on cellobiose dehydrogenase from Myriococcum thermophilum (2008), J. Phys. Chem. C Nanomater. Interfaces, 112, 13668-13673.
[Tasca 2008b] Tasca, F.; Gorton, L.; Harreither, W.; Haltrich, D.; Ludwig, R.; Nöll, G. Direct electron transfer at cellobiose dehydrogenase modified anodes for biofuel cells (2008), J. Phys. Chem. C Nanomater. Interfaces, 112, 9956-9961.
[Trashin 2009] Trashin, S.A.; Haltrich, D.; Ludwig, R.; Gorton, L.; Karyakin, A.A. Improvement of direct bioelectrocatalysis by cellobiose dehydrogenase on screen printed graphite electrodes using polyaniline modification (2009), Bioelectrochemistry, 76, 87-92.
[Malel 2010] Malel, E.; Ludwig, R.; Gorton, L.; Mandler, D. Localized deposition of Au nanoparticles by direct electron transfer through cellobiose Ddhydrogenase (2010), Chemistry, 16, 11697-11706.
[Schulz 2012] Schulz, C.; Ludwig, R.; Micheelsen, P.; Silow, M.; Toscano, M.; Gorton, L. Enhancement of enzymatic activity and catalytic current of cellobiose dehydrogenase by calcium ions (2012), Electrochem. Commun., 17, 71-74.
[Flitsch 2013] Flitsch, A.; Prasetyo, E.N.; Sygmund, C.; Ludwig, R.; Nyanhongo, G.S.; Guebitz, G.M. Cellulose oxidation and bleaching processes based on recombinant Myriococcum thermophilum cellobiose dehydrogenase (2013), Enzyme Microb. Technol., 52, 60-67.
[Sygmund 2013] Sygmund, C.; Santner, P.; Krondorfer, I.; Peterbauer, C.K.; Alcalde, M.; Nyanhongo, G.S.; Guebitz, G.M.; Ludwig, R. Semi-rational engineering of cellobiose dehydrogenase for improved hydrogen peroxide production (2013), Microb. Cell Fact., 12, 38.
[Kadek 2017] Kadek, A.; Kavan, D.; Marcoux, J.; Stojko, J.; Felice, A.K.; Cianferani, S.; Ludwig, R.; Halada, P.; Man, P. Interdomain electron transfer in cellobiose dehydrogenase is governed by surface electrostatics (2017), Biochim. Biophys. Acta, 1861, 157-167.
[Oehlknecht 2017] Oehlknecht, C.; Tegl, G.; Beer, B.; Sygmund, C.; Ludwig, R.; Guebitz, G.M. Cellobiose dehydrogenase and chitosan-based lysozyme responsive materials for antimicrobial wound treatment (2017), Biotechnol. Bioeng., 114, 416-422.
[Fischer 2014] Fischer, C.; Krause, A.; Kleinschmidt, T. Optimization of production, purification and lyophilisation of cellobiose dehydrogenase by Sclerotium rolfsii (2014), BMC Biotechnol., 14, 97.
[Mulla 2013] Mulla, D.; Kracher, D.; Ludwig, R.; Nagy, G.; Grandits, M.; Holzer, W.; Saber, Y.; Gabra, N.; Viernstein, H.; Unger, F.M. Azido derivatives of cellobiose: oxidation at C1 with cellobiose dehydrogenase from Sclerotium rolfsii (2013), Carbohydr. Res., 382, 86-94.
[Kracher 2015] Kracher, D.; Zahma, K.; Schulz, C.; Sygmund, C.; Gorton, L.; Ludwig, R. Inter-domain electron transfer in cellobiose dehydrogenase: modulation by pH and divalent cations (2015), FEBS J., 282, 3136-3148.
[Kadek 2015] Kadek, A.; Kavan, D.; Felice, A.K.; Ludwig, R.; Halada, P.; Man, P. Structural insight into the calcium ion modulated interdomain electron transfer in cellobiose dehydrogenase (2015), FEBS Lett., 589, 1194-1199.
[Tan 2015] Tan, T.C.; Kracher, D.; Gandini, R.; Sygmund, C.; Kittl, R.; Haltrich, D.; Haellberg, B.M.; Ludwig, R.; Divne, C. Structural basis for cellobiose dehydrogenase action during oxidative cellulose degradation (2015), Nat. Commun., 6, 7542.
[Breslmayr 2020] Breslmayr, E.; Laurent, C.V.F.P.; Scheiblbrandner, S.; Jerkovic, A.; Heyes, D.J.; Oostenbrink, C.; Ludwig, R.; Hedison, T.M.; Scrutton, N.S.; Kracher, D. Protein conformational change is essential for reductive activation of lytic polysaccharide monooxygenase by cellobiose dehydrogenase (2020), ACS Catal., 10, 4842-4853 .
[Geiss 2021] Geiss, A.; Reichhart, T.; Pejker, B.; Plattner, E.; Herzog, P.; Schulz, C.; Ludwig, R.; Felice, A.; Haltrich, D. Engineering the turnover stability of cellobiose dehydrogenase toward long-term bioelectronic applications (2021), ACS Sust. Chem. Eng., 9, 7086-7100 .
[Scheiblbrandner 2020] Scheiblbrandner, S.; Ludwig, R. Cellobiose dehydrogenase Bioelectrochemical insights and applications (2020), Bioelectrochemistry, 131, 107345 .